# Cation channel sperm-associated protein 1 (gene CATSPER1, UniProt Q8NEC5, HMDBP07637, locus 11q12.1); also called CatSper1, hCatSper

Organism: Homo sapiens
Location: Multi-pass membrane protein; Cell projection; cilium; flagellum membrane
General function: Involved in ion channel activity
Specific function: Voltage-gated calcium channel that plays a central role in sperm cell hyperactivation. Controls calcium entry to mediate the hyperactivated motility, a step needed for sperm motility which is essential late in the preparation of sperm for fertilization. Activated by intracellular alkalinization
Domains: Ion_trans (PF00520)

## Associated metabolites
Calcium

## Gene Ontology
Component: cell part; membrane
Function: transporter activity; ion channel activity; transmembrane transporter activity; substrate-specific transmembrane transporter activity; ion transmembrane transporter activity
Process: transmembrane transport; ion transport; transport; establishment of localization

## References
PMID 15489334, PMID 16554811, PMID 16740636, PMID 11595941, PMID 14688170, PMID 16625279, PMID 17347248, PMID 19344877